Deduced pathway of sterol biosynthesis in N
Regulation of the cholesterol biosynthetic pathway and its integration with fatty acid biosynthesis in the oleaginous microalga Nannochloropsis oceanica. Yandu Lu, et al. Biotechnol Biofuels. 2014;7:81-81. PMC4052811, F2

Deduced pathway of sterol biosynthesis in N. oceanica, comparison among plants, humans and yeasts, and sites of action of inhibitors. Enzyme nomenclature is that commonly used in Arabidopsis, because although many human and yeast enzymes have different names and abbreviations, they catalyze equivalent reactions to those of the Arabidopsis enzymes. An exception is Arabidopsis DWF1 (a dual isomerase-reductase), which is absent in Nannochloropsis; instead, this alga has a human-type DHCR24 (the yeast equivalent is ERG4). Full names and functions of enzymes are provided in Additional file : Table S1. Lanosterol synthase (LAS) is found in Arabidopsis but has a minor role. Enzyme abbreviations: DXS, 1-deoxy-D-xylulose 5-phosphate synthase; HMGR, hydroxy-methyl-glutaryl-CoA reductase; HMGS, hydroxy-methyl-glutaryl-CoA synthase; SQE, squalene epoxidase; CAS, cycloartenol synthase; LAS, lanosterol synthase; SMT, sterol methytransferase; SMO, sterol 4-methyl oxidase; CPI, cycloeucalenol cycloisomerase; CYP51, sterol 14-alpha demethylase; FK, sterol C-14 reductase; HYD, sterol C-8 isomerase; DWF7, delta7 sterol C-5 desaturase; DWF5, sterol C-7 reductase; DWF1, sterol C-24(28) isomerase-reductase; CYP710A, sterol C-22 desaturase; DHCR24, dihydrocholesterol reductase; ERG4, sterol delta 24(28) reductase. Abbreviations for metabolites: MEP, methylerythritol phosphate; IPP, isopentenyl pyrophosphate; MVA, mevalonic acid. Abbreviations for inhibitors: CLO, clomazone; TBF, terbinafine; 25-AZA, 25-azalanosterol; TDM, tridemorph; TEB, tebuconazole.

Text mining of the figure suggests these Homo sapiens genes: KLHL27, SMO, DHCR24
